MNXR147674: (S)-limonene 3-monooxygenase

Reaction: (4S)-limonene + a reduced flavin + O2 = (1S,6R)-isopiperitenol + an oxidized flavin + H2O
Not balanced or not checked.
Compounds:
- (4S)-limonene (MNXM1372148; chebi:15383), C10H16, charge 0, SMILES C=C(C)[C@@H]1CC=C(C)CC1
- a reduced flavin (MNXM728238; chebi:62787), C12H11N4O2*, charge 0, SMILES [*]N1C2=CC(C)=C(C)C=C2NC2=C1NC(=O)NC2=O
- O2 (MNXM735438; chebi:15379), O2, charge 0, SMILES O=O
- (1S,6R)-isopiperitenol (MNXM2038; chebi:15406), C10H16O, charge 0, SMILES C=C(C)[C@H]1CCC(C)=C[C@@H]1O
- an oxidized flavin (MNXM729100; chebi:60531), C12H8N4O2*, charge -1, SMILES [*]N1C2=CC(C)=C(C)C=C2N=C2C(=O)[N-]C(=O)N=C21
- H2O (WATER; mnx:WATER), H2O, charge 0, SMILES [H]O[H]
EC numbers: 1.14.14.99 ((S)-limonene 3-monooxygenase)

The same reaction in each source database:
- MetaCyc --LIMONENE-3-MONOOXYGENASE-RXN: (4S)-limonene + a reduced [NADPH-hemoprotein reductase] + dioxygen => (-)-trans-isopiperitenol + an oxidized [NADPH-hemoprotein reductase] + H2O
